Estrone
organism not stated, Comparative Toxicogenomics Database, MeSH D004970

Interactions in context:
- [Clotrimazole results in decreased activity of CYP19A1 protein] which results in decreased chemical synthesis of Estrone (PMID 31330226)
- [Fluconazole results in decreased activity of CYP19A1 protein] which results in decreased chemical synthesis of Estrone (PMID 31330226)
- [Ketoconazole results in increased activity of CYP19A1 protein] which results in increased chemical synthesis of Estrone (PMID 31330226)
- [Letrozole results in decreased activity of CYP19A1 protein] which results in decreased chemical synthesis of Estrone (PMID 31330226)
- [Miconazole results in decreased activity of CYP19A1 protein] which results in decreased chemical synthesis of Estrone (PMID 31330226)
- CYP1A1 protein results in increased hydroxylation of Estrone (PMID 28985473)
- [CYP1A1 protein results in increased hydroxylation of Estrone] which results in increased chemical synthesis of 2-hydroxyestrone (PMID 28985473)
- [[CYP1A1 protein results in increased hydroxylation of Estrone] which results in increased chemical synthesis of 2-hydroxyestrone] which results in increased abundance of 2-methoxyestrone (PMID 28985473)
- CYP1B1 protein results in increased hydroxylation of Estrone (PMID 28985473)
- [CYP1B1 protein results in increased hydroxylation of Estrone] which results in increased chemical synthesis of 4-hydroxyestrone (PMID 28985473)
- [[CYP1B1 protein results in increased hydroxylation of Estrone] which results in increased chemical synthesis of 4-hydroxyestrone] which results in increased abundance of 4-hydroxyestrone-4-methyl ether (PMID 28985473)
- HSD17B1 protein results in increased metabolism of Estrone (PMID 25617485)
- HSD17B1 protein results in increased reduction of Estrone (PMID 18855374)
- [HSD17B1 protein results in increased reduction of Estrone] which results in increased chemical synthesis of Estradiol (PMID 18855374)
- HSD17B2 protein results in increased chemical synthesis of Estrone (PMID 18855374)
- [HSD17B2 protein results in increased metabolism of Estradiol] which results in increased chemical synthesis of Estrone (PMID 18855374)
- [STS protein results in increased hydrolysis of estrone sulfate] which results in increased abundance of Estrone (PMID 12413846)
- [[STS protein results in increased hydrolysis of estrone sulfate] which results in increased abundance of Estrone] which results in increased abundance of Estradiol (PMID 12413846)

Effects on cell and tissue processes:
- Estrone results in increased positive regulation of intracellular estrogen receptor signaling pathway (PMID 30192161)
